Compound: Dynemicin A
KEGG compound C11471

Properties:
  Formula: C30H19NO9
  Exact mass: 537.1060
  Mol weight: 537.47

Cross-references:
  CAS: 124412-57-3
  PubChem: 13641
  ChEBI: 4726
  KNApSAcK: C00017528
  NIKKAJI: J394.763G
